Protein: Dync1i2 (dynein cytoplasmic 1 intermediate chain 2)
Organism: Rattus norvegicus
Source: PhosphoSitePlus regulatory sites
Protein type: Microtubule-binding; Motility/polarity/chemotaxis; Motor
UniProt: Q62871-3

Modified sites with a known effect (4):
- S84 phosphorylation: PPPMSPSsKSVSTPS | function: molecular association, regulation; protein conformation | protein binding: dynactin 1 (disrupted) | PMID 28162951
- S89 phosphorylation: VPPPMSPsSKSVSTP | function: molecular association, regulation; intracellular localization | process: endocytosis, induced; cell motility, induced | protein binding: PXN (disrupted); FAK (disrupted); dynactin 1 (disrupted) | note: regulates focal adhesion turnover and stability;  interaction between paxillin and  DYNC1I2 facilitates endocytosis | PMID 22553211
- S90 phosphorylation: PPPMSPSsKSVSTPS | function: molecular association, regulation; intracellular localization | process: endocytosis, induced; cell motility, induced | protein binding: PXN (disrupted); FAK (disrupted); dynactin 1 (disrupted) | note: regulates focal adhesion turnover and stability;  interaction between paxillin and  DYNC1I2 facilitates endocytosis | PMID 22553211
- T95 phosphorylation: PSSKSVStPSEAGSQ | function: intracellular localization | process: cell cycle regulation | note: functions during prometaphase | PMID 21507953
